Organism: Bacillus subtilis 168
Source: DBTBS 4.1

Genes
Genes Synonyms Direction Genome position Function COG ID
sucC
+ 1680431..1681588 COG0045C
sucD
+ 1681617..1682519 COG0074C

Operon evidence: Northern blotting (2.2 kb transcript)
Reference: Condon C, et al. (2002), Genbank AJ000975

Promoters

No Data

Terminator

Terminator sequence Absolute position Position from stop codon Free energy [kcal/mol] Downstream of
AAAAAAGGGACAGCCGTCAAGGCTGTTCCTGCTTTTTCTAACAAAAG
     >>>>>>>>>>     <<<<<<<<<<
1682526..1682550
7..31
-20.8
sucD

Regulated operon: sucCD
